Neu Perspectives, Therapies, and Challenges for Metastatic HER2-Positive Breast Cancer
Neu Perspectives, Therapies, and Challenges for Metastatic HER2-Positive Breast Cancer. Mohamad Adham Salkeni, et al. Breast Cancer (Dove Med Press). 2021;13:539-557. PMC8481821, F2

Schematic adaptation of major components of the HER-signaling pathway. Ligand binding is believed to prompt dimerization initially followed by phosphorylated-activation of the receptors. The simple construct depicted by the linear alignment of the cytoplasmic components enshrouds a highly complex network responsible for transmitting externally derived stimuli to the internal nuclear apparatus. The ultimate cellular response depends on signal propagation which can be influenced by feedback loops, inter-pathway communications, pro- and counter-regulatory proteins as well as somatic kinase mutations. The RAS pathway is complicated as the kinase is a GTP-binding protein which must undergo post-translational modification before it can be activated. Binding of RAS to phospho-HER2 requires two adaptor molecules, Shc and GRB2. The latter forms a complex with SoS which is recruited to the plasma membrane leading to activation of RAS. Downstream effectors of the RAS signal transduction pathway include soluble RAF, MEK, ERK1/2, and SEK. Translocation of ERK1/2 upregulates c-Myc and Elk-1; Elk-1 is a transcription factor that activates c-Fos, a nuclear proto-oncogene that modulates expression of cyclin-dependent kinases. A second major signaling pathway includes PI3K which is activated by binding preferentially to phospho-HER3. Extracellular signal propagation involves AKT, mTOR, and S6K, three intrinsic elements, with outreach that can influence apoptosis, angiogenesis, cell migration, cell cycle and even other receptor signaling pathways including ER. Of biological and [potential] clinical importance is the finding that ER can contribute HER2 resistance by downregulating HER2 expression and upregulating expression of IGFR1. Furthermore, by interacting with receptor-bound HER2, ER can also activate the MAPK signaling pathway which may be one mechanism of endocrine resistance. Interestingly, AKT appears to be a key regulator of ER gene transcription via interactions with FOXO3a and NFκB.

Possible Homo sapiens genes, matched automatically to the figure's text: BAD, GRB2, MTOR, HIF1A, TGFA, EGF, NRG1, HBEGF
Possible Mus musculus genes, matched automatically to the figure's text: Bad, Gtpc, Grb2, ras, Mtor, Myc, Hif1a, Tgfa, Egf, Nrg1, Hbegf
